G2-M Phase of the Cell Cycle
Signalling map from SPIKE. Organism: Homo sapiens.
The entry of a cell into mitosis is regulated by an elaborate network of kinases and phosphatases, that controls both the timing of the division, and the complete reorganization of the cellular architecture. Cyclin/Cdk1(CDC2) is thought to be the major kinase that initiates the onset of mitosis. The checkpoint kinases CHEK1 and CHEK2, when activated by ATM, mediated the CycB-CDC2 complex activity by inhibiting its direct activator CDC25C. The transcription factor FoxM1, peaking in the late G2 phase, directly enhance cyclin B transcription. Transcription factors and protein modifiers regulates the amount of the components of the large multiprotein complexes involved in the mitosis progression (cohesin, centromer-kynetochore and the mitotic spindle), their recruitment and the activity of these complexes. | ||| | | | |

- ATR activates (+) ATM by phosphorylation. QIN [PMID 17124492]
- ATR inhibits (-) PLK1 by indirect [PMID 12147700]
- ATR inhibits (-) CLSPN by phosphorylation. Stokes et al (Comb Lab) [PMID 18077418, 18309293]
- ATR activates (+) CHEK1 by phosphorylation [PMID 10859163, 10859164, 11090622, 11390642, 12766152, 12781359, 15190204, 15272308, 15279789, 16360315, 16431910]
- CycA-Cdk2 activates (+) MYBL2 by phosphorylation [PMID 9094315, 10095772]
- CycA-Cdk2 inhibits (-) Anaphase promoting complex / Cdh1 activator by phosphorylation [PMID 11340163]
- CycA-Cdk2 activates (+) FOXM1 by phosphorylation [PMID 15024056]
- CycA-Cdk2 inhibits (-) Anaphase promoting complex / cdc20 activator by phosphorylation [PMID 19364923]
- MYBL2 activates (+) CDK1 by transcription regulation [PMID 15510213]
- MYBL2 activates (+) CCNB1 by transcription regulation [PMID 15510213]
- PKN1 inhibits (-) LMNB2 by phosphorylation [PMID 8034666]
- PKN1 inhibits (-) LMNB1 by phosphorylation [PMID 8034666]
- PKN1 inhibits (-) LMNA by phosphorylation [PMID 8034666]
- PRKCA inhibits (-) LMNB2 by phosphorylation [PMID 8034666]
- PRKCA inhibits (-) LMNB1 by phosphorylation [PMID 8034666]
- PRKCA inhibits (-) LMNA by phosphorylation [PMID 8034666]
- PRKCB inhibits (-) LMNB2 by phosphorylation [PMID 8034666]
- PRKCB inhibits (-) LMNB1 by phosphorylation [PMID 8034666]
- PRKCB inhibits (-) LMNA by phosphorylation [PMID 8034666]
- PRKCD inhibits (-) LMNB2 by phosphorylation [PMID 8034666]
- PRKCD inhibits (-) LMNB1 by phosphorylation [PMID 8034666]
- PRKCD inhibits (-) LMNA by phosphorylation [PMID 8034666]
- PRKCE inhibits (-) LMNB2 by phosphorylation [PMID 8034666]
- PRKCE inhibits (-) LMNB1 by phosphorylation [PMID 8034666]
- PRKCE inhibits (-) LMNA by phosphorylation [PMID 8034666]
- PRKCG inhibits (-) LMNB2 by phosphorylation [PMID 8034666]
- PRKCG inhibits (-) LMNB1 by phosphorylation [PMID 8034666]
- PRKCG inhibits (-) LMNA by phosphorylation [PMID 8034666]
- PRKCH inhibits (-) LMNB2 by phosphorylation [PMID 8034666]
- PRKCH inhibits (-) LMNB1 by phosphorylation [PMID 8034666]
- PRKCH inhibits (-) LMNA by phosphorylation [PMID 8034666]
- PRKCI inhibits (-) LMNB2 by phosphorylation [PMID 8034666]
- PRKCI inhibits (-) LMNB1 by phosphorylation [PMID 8034666]
- PRKCI inhibits (-) LMNA by phosphorylation [PMID 8034666]
- PRKCQ inhibits (-) LMNB2 by phosphorylation [PMID 8034666]
- PRKCQ inhibits (-) LMNB1 by phosphorylation [PMID 8034666]
- PRKCQ inhibits (-) LMNA by phosphorylation [PMID 8034666]
- PRKCZ inhibits (-) LMNB2 by phosphorylation [PMID 8034666]
- PRKCZ inhibits (-) LMNB1 by phosphorylation [PMID 8034666]
- PRKCZ inhibits (-) LMNA by phosphorylation [PMID 8034666]
- PRKD1 inhibits (-) LMNB2 by phosphorylation [PMID 8034666]
- PRKD1 inhibits (-) LMNB1 by phosphorylation [PMID 8034666]
- PRKD1 inhibits (-) LMNA by phosphorylation [PMID 8034666]
- PRKD3 inhibits (-) LMNB2 by phosphorylation [PMID 8034666]
- PRKD3 inhibits (-) LMNB1 by phosphorylation [PMID 8034666]
- PRKD3 inhibits (-) LMNA by phosphorylation [PMID 8034666]
- TTK activates (+) CDCA8 by phosphorylation [PMID 19228686]
- TTK activates (+) TACC2 by phosphorylation [PMID 15304323]
- TTK inhibits (-) Mitotic Spindle by phosphorylation [PMID 12686615, 14657364]
- FBXO5 inhibits (-) Anaphase promoting complex / Cdh1 activator by physical interaction [PMID 16439210]
- FBXO5 inhibits (-) Anaphase promoting complex / cdc20 activator by physical interaction [PMID 16439210]
- SFN inhibits (-) CDC25B by physical interaction [PMID 10323858]
- SFN inhibits (-) CDC25C by physical interaction [PMID 10323858, 12764136]
- YWHAB inhibits (-) CDC25B by physical interaction [PMID 10323858]
- YWHAB inhibits (-) CDC25C by physical interaction [PMID 10323858, 12764136]
- YWHAE inhibits (-) CDC25B by physical interaction [PMID 10323858]
- YWHAE inhibits (-) CDC25C by physical interaction [PMID 10323858, 12764136]
- YWHAG inhibits (-) CDC25B by physical interaction [PMID 10323858]
- YWHAG inhibits (-) CDC25C by physical interaction [PMID 10323858, 12764136]
- YWHAH inhibits (-) CDC25B by physical interaction [PMID 10323858]
- YWHAH inhibits (-) CDC25C by physical interaction [PMID 10323858, 12764136]
- YWHAQ inhibits (-) CDC25B by physical interaction [PMID 10323858]
- YWHAQ inhibits (-) CDC25C by physical interaction [PMID 10323858, 12764136]
- YWHAZ inhibits (-) CDC25B by physical interaction [PMID 10323858]
- YWHAZ inhibits (-) CDC25C by physical interaction [PMID 10323858, 12764136]
- BUB1 inhibits (-) Anaphase promoting complex / cdc20 activator by phosphorylation [PMID 15525512]
- CCNF activates (+) CyclinB-Cdc2 (CDK1)- M-phase-promoting factor (MPF) by physical interaction [PMID 10716937]
- CKS2 activates (+) centromere-kinetochore by physical interaction [PMID 12714746]
- ERBB2 inhibits (-) CDK1 by phosphorylation [PMID 12049736]
- KIF4A activates (+) PRC1 [PMID 15625105]
- KPNA2 activates (+) CHEK2. KPNA2 enhances the nuclear import of CHK2 [PMID 12909615]
- MAPK1 inhibits (-) CDK1 by phosphorylation [PMID 17205132]
- NF-Y (trimer) transcription factor activates (+) CCNB1 by transcription regulation [PMID 19364923]
- NUSAP1 activates (+) Mitotic Spindle [PMID 12963707]
- Mitotic Spindle activates (+) centromere-kinetochore [PMID 12600307]
- PP1 (Protein Phosphatase 1) inhibits (-) AURKA by dephosphorylation [PMID 15173575]
- Protein phosphatase 2A inhibits (-) ATM by dephosphorylation [PMID 15510216]
- ATM activates (+) CHEK2 by phosphorylation. At the beginning of this reaction, 1 molecule of 'ATP', and 1 molecule of 'Chk2' are present. At the end of this reaction, 1 molecule of 'phospho-Chk2', and 1 molecule of 'ADP' are present.

This reaction takes place in the 'nucleus' and  is mediated by the 'kinase activity' of 'phospho-ATM (Ser 1981)'.
Generated from Reactome catalysis kinase_activity_of_phospho_ATM__Ser_1981___nucleoplasm_3 and reaction Phosphorylation and activation of CHK2 by ATM(Phosphorylation_and_activation_of_CHK2_by_ATM) [PMID 9889122, 12773400]
- ATM activates (+) CHEK1 by phosphorylation. At the beginning of this reaction, 1 molecule of 'ATP', and 1 molecule of 'Chk1' are present. At the end of this reaction, 1 molecule of 'phospho-Chk1', and 1 molecule of 'ADP' are present.

This reaction takes place in the 'nucleus' and  is mediated by the 'kinase activity' of 'phospho-ATM (Ser 1981)'.
Generated from Reactome catalysis kinase_activity_of_phospho_ATM__Ser_1981___nucleoplasm_2 and reaction Phosphorylation and activation of CHK1 by ATM(Phosphorylation_and_activation_of_CHK1_by_ATM) [PMID 11252893, 17525332]
- CHEK2 inhibits (-) CDC25C by phosphorylation. Chek2 = Cds1 [PMID 10681541]
- RACGAP1 inhibits (-) CDC42. RACGAP1 belongs to the family of GTPase-activating proteins (GAPs) that bind activated forms of Rho GTPases and stimulate GTP hydrolysis. Through this catalytic function, Rho GAPs negatively regulate Rho-mediated signals. [PMID 15190208]
- SCF-beta-TrCP complex [cytosol] inhibits (-) WEE1 by ubiquitination [PMID 18285803]
- Anaphase promoting complex / Cdh1 activator inhibits (-) AURKA by ubiquitination [PMID 16647857]
- Anaphase promoting complex / Cdh1 activator inhibits (-) CDCA3 by ubiquitination [PMID 15678131]
- Anaphase promoting complex / Cdh1 activator inhibits (-) PLK1 by ubiquitination [PMID 15678131, 16647857]
- Anaphase promoting complex / Cdh1 activator inhibits (-) CLSPN by ubiquitination [PMID 19680264]
- Anaphase promoting complex / Cdh1 activator inhibits (-) CDC25A by ubiquitination [PMID 16647857]
- Anaphase promoting complex / Cdh1 activator inhibits (-) AURKB by ubiquitination [PMID 16647857]
- Anaphase promoting complex / Cdh1 activator inhibits (-) CCNB1 by ubiquitination [PMID 19160489]
- AURKA activates (+) TPX2 by phosphorylation [PMID 15630414]
- AURKA inhibits (-) RASSF1 by phosphorylation [PMID 19276349]
- AURKA activates (+) PLK1 by phosphorylation [PMID 19228686]
- AURKA activates (+) CENPA by phosphorylation [PMID 14667408]
- AURKA activates (+) CDC25B by phosphorylation [PMID 15128871]
- TPX2 regulates (effect not stated) HMMR by physical interaction [PMID 15705883]
- RASSF1 inhibits (-) Anaphase promoting complex / cdc20 activator by physical interaction [PMID 19276349]
- CDCA3 inhibits (-) WEE1 [PMID 15733861]
- PLK1 inhibits (-) CLSPN by phosphorylation [PMID 15163406]
- PLK1 activates (+) FOXM1 by phosphorylation [PMID 19160488]
- PLK1 inhibits (-) PKMYT1 by phosphorylation. Extracted automatically from Kegg XML filespath:hsa04110 [PMID 12738781]
- PLK1 activates (+) CCNB1 by phosphorylation [PMID 19364923, 20126263]
- PLK1 activates (+) ECT2 by mrna stability [PMID 17332740]
- PLK1 activates (+) CDC25C by phosphorylation [PMID 11897663]
- PLK1 inhibits (-) WEE1 by phosphorylation [PMID 18285803]
- CLSPN activates (+) CHEK1 [PMID 15279790, 15371427, 18451105]
- CHEK1 inhibits (-) CDC25C by phosphorylation. Ser 216 [PMID 10681541]
- FOXM1 activates (+) PLK1 by transcription regulation [PMID 15531365, 15654331, 15689977, 15817462, 16314512, 16809346, 17173139]
- FOXM1 activates (+) CDC25A by transcription regulation [PMID 15689977]
- FOXM1 activates (+) AURKB by transcription regulation [PMID 15689977, 15817462, 16314512, 17173139]
- FOXM1 activates (+) CCNB1 by transcription regulation [PMID 10567581, 11391529, 11572993, 11682060, 15689977, 15817462]
- FOXM1 activates (+) CDC25B by transcription regulation [PMID 12482952, 15689977, 16314512]
- CDC25A activates (+) CyclinB-Cdc2 (CDK1)- M-phase-promoting factor (MPF) by dephosphorylation [PMID 19364923]
- AURKB activates (+) CENPA by phosphorylation [PMID 11756469]
- PKMYT1 inhibits (-) CyclinB-Cdc2 (CDK1)- M-phase-promoting factor (MPF) by phosphorylation [PMID 9001210]
- CFL1 inhibits (-) ACTG2 by physical interaction [PMID 17196218]
- CFL1 inhibits (-) ACTG1 by physical interaction [PMID 17196218]
- CFL1 inhibits (-) ACTC1 by physical interaction [PMID 17196218]
- CFL1 inhibits (-) ACTBL2 by physical interaction [PMID 17196218]
- CFL1 inhibits (-) ACTA2 by physical interaction [PMID 17196218]
- CFL1 inhibits (-) ACTA1 by physical interaction [PMID 17196218]
- CFL2 inhibits (-) ACTG2 by physical interaction [PMID 16530787, 18957424]
- CFL2 inhibits (-) ACTG1 by physical interaction [PMID 16530787, 18957424]
- CFL2 inhibits (-) ACTC1 by physical interaction [PMID 16530787, 18957424]
- CFL2 inhibits (-) ACTBL2 by physical interaction [PMID 16530787, 18957424]
- CFL2 inhibits (-) ACTA2 by physical interaction [PMID 16530787, 18957424]
- CFL2 inhibits (-) ACTA1 by physical interaction [PMID 16530787, 18957424]
- PKN2 activates (+) CDC25B by phosphorylation [PMID 17332740]
- PKN2 inhibits (-) LMNB2 by phosphorylation [PMID 8034666]
- PKN2 inhibits (-) LMNB1 by phosphorylation [PMID 8034666]
- PKN2 inhibits (-) LMNA by phosphorylation [PMID 8034666]
- RHOA activates (+) PKN2 by physical interaction [PMID 18835241]
- RHOA activates (+) ROCK1 [PMID 15774750]
- RHOA activates (+) CIT by physical interaction [PMID 17332740]
- ROCK1 activates (+) Nonmuscle myosin II [PMID 15774750]
- ROCK1 activates (+) LIMK1 by phosphorylation [PMID 11018042]
- LIMK1 activates (+) CFL1 by phosphorylation [PMID 8079118]
- LIMK1 activates (+) CFL2 by phosphorylation [PMID 8079118]
- Anaphase promoting complex / cdc20 activator inhibits (-) PTTG1 by ubiquitination [PMID 15678131, 16647857]
- Anaphase promoting complex / cdc20 activator inhibits (-) CCNB1 by ubiquitination [PMID 15733663]
- PTTG1 inhibits (-) ESPL1 [PMID 15678131]
- ESPL1 inhibits (-) Cohesin (mytotic) [PMID 11146641]
- Cohesin (mytotic) regulates (effect not stated) centromere-kinetochore by physical interaction [PMID 11970886]
- CDC42 regulates (effect not stated) CDC42EP4 by physical interaction [PMID 10490598]
- CDC42 activates (+) DIAPH3 [PMID 15190208]
- DIAPH3 activates (+) centromere-kinetochore by indirect [PMID 15190208]
- ECT2 activates (+) RHOA [PMID 15774750]
- ECT2 activates (+) CDC42. ECT2 is a guanine nucleotide exchange factor (GEF) of the Rho GTPases RhoA and Cdc42 [PMID 15642749]
- CDC25B activates (+) CyclinB-Cdc2 (CDK1)- M-phase-promoting factor (MPF) by dephosphorylation [PMID 9281587]
- CDC25C activates (+) CyclinB-Cdc2 (CDK1)- M-phase-promoting factor (MPF) by dephosphorylation [PMID 8348613, 18319725]
- CyclinB-Cdc2 (CDK1)- M-phase-promoting factor (MPF) inhibits (-) Anaphase promoting complex / Cdh1 activator by phosphorylation [PMID 15678131]
- CyclinB-Cdc2 (CDK1)- M-phase-promoting factor (MPF) activates (+) Anaphase promoting complex / cdc20 activator by phosphorylation [PMID 15678131]
- CyclinB-Cdc2 (CDK1)- M-phase-promoting factor (MPF) activates (+) ECT2 by phosphorylation [PMID 17332740]
- CyclinB-Cdc2 (CDK1)- M-phase-promoting factor (MPF) activates (+) CDC25B by phosphorylation [PMID 18237113]
- CyclinB-Cdc2 (CDK1)- M-phase-promoting factor (MPF) activates (+) CDC25C by phosphorylation [PMID 8428594]
- CyclinB-Cdc2 (CDK1)- M-phase-promoting factor (MPF) inhibits (-) LMNB2 by phosphorylation [PMID 7925482, 11766879]
- CyclinB-Cdc2 (CDK1)- M-phase-promoting factor (MPF) inhibits (-) LMNB1 by phosphorylation [PMID 7925482, 11766879]
- CyclinB-Cdc2 (CDK1)- M-phase-promoting factor (MPF) inhibits (-) LMNA by phosphorylation [PMID 7925482, 11766879]
- CyclinB-Cdc2 (CDK1)- M-phase-promoting factor (MPF) activates (+) BORA by phosphorylation [PMID 19364923]
- CyclinB-Cdc2 (CDK1)- M-phase-promoting factor (MPF) inhibits (-) PRC1 by phosphorylation [PMID 15774750]
- CyclinB-Cdc2 (CDK1)- M-phase-promoting factor (MPF) inhibits (-) WEE1 by phosphorylation [PMID 15070733]
- CyclinB-Cdc2 (CDK1)- M-phase-promoting factor (MPF) inhibits (-) Replication Factor C by phosphorylation [PMID 12947101]
- WEE1 inhibits (-) CyclinB-Cdc2 (CDK1)- M-phase-promoting factor (MPF) by phosphorylation [PMID 8348613]
- CyclinB-Cdc2 (CDK1)- M-phase-promoting factor (MPF) consists of CDK1
- Mitotic Spindle consists of CDCA8, PRC1
- centromere-kinetochore consists of CENPF, CENPB, CENPE, CENPA, TACC2, TACC3

Genes (85): ACTA1, ACTA2, ACTBL2, ACTC1, ACTG1, ACTG2, ATM, ATR, AURKA, AURKB, BORA, BUB1, CCNB1, CCNB2, CCNF, CDC25A, CDC25B, CDC25C, CDC42, CDC42EP4, CDCA3, CDCA8, CDK1, CENPA, CENPB, CENPE, CENPF, CFL1, CFL2, CHEK1, CHEK2, CIT, CKS2, CLSPN, DIAPH3, ECT2, ERBB2, ESPL1, FBXO5, FOXM1, HMMR, KIF4A, KPNA2, LIMK1, LMNA, LMNB1, LMNB2, MAPK1, MYBL2, NUSAP1, PKMYT1, PKN1, PKN2, PLK1, PRC1, PRKCA, PRKCB, PRKCD, PRKCE, PRKCG, PRKCH, PRKCI, PRKCQ, PRKCZ, PRKD1, PRKD3, PTTG1, RACGAP1, RASSF1, RHOA, ROCK1, SFN, SGO1, SGO2, TACC2, TACC3, TPX2, TTK, WEE1, YWHAB, YWHAE, YWHAG, YWHAH, YWHAQ, YWHAZ